Reaction: N-Cyclohexylformamide + H2O <=> Cyclohexylamine + Formate
KEGG reaction R06940

## Equation
N-Cyclohexylformamide + H2O <=> Cyclohexylamine + Formate

## Compounds
  H2O (C00001, H2O)
  Formate (C00058, CH2O2)
  Cyclohexylamine (C00571, C6H13N)
  N-Cyclohexylformamide (C11519, C7H13NO)

## Substrate-product pairs
  Formate / N-Cyclohexylformamide (RC00323)
  Cyclohexylamine / N-Cyclohexylformamide (RC01575)

## Pathways
  Caprolactam degradation (map00930)
  Microbial metabolism in diverse environments (map01120)

## Enzymes
  (EC 3.5.1.-)
